PGA3 (SGD:S000004594)
GO-CAM causal activity model. Organism: Saccharomyces cerevisiae S288C.

Annotated activities:
- PGA3 has cytochrome-b5 reductase activity, acting on NAD(P)H [mutant phenotype: PMID 19239415]
- PGA3 acts in protein transport [mutant phenotype: PMID 16943325]
Other statements:
- PGA3 (located in endoplasmic reticulum) [high throughput direct assay: PMID 14562095]
- PGA3 (located in plasma membrane) [direct assay: PMID 19239415]